MNXR110402: 3,5-dihydroxyphenylacetyl-CoA:oxygen oxidoreductase (3,5-dihydroxyphenylglyoxylate-forming)

Reaction: (3,5-dihydroxyphenyl)acetyl-CoA (MNXM1107614) + O2 (MNXM735438) = H(+) (MNXM1) + 2-(3,5-dihydroxyphenyl)-2-oxoacetate (MNXM6777) + CoA (MNXM727276)
Mass and charge balanced.
EC numbers: 1.13.11.80 ((3,5-dihydroxyphenyl)acetyl-CoA 1,2-dioxygenase)

The same reaction in each source database:
- KEGG R06624 (3,5-dihydroxyphenylacetyl-CoA:oxygen oxidoreductase (3,5-dihydroxyphenylglyoxylate-forming)): 3,5-Dihydroxyphenylacetyl-CoA + Oxygen <=> 3,5-Dihydroxyphenylglyoxylate + CoA
- MetaCyc RXN-16269: (3,5-dihydroxyphenyl)acetyl-CoA + dioxygen => 2-(3,5-dihydroxyphenyl)-2-oxoacetate + coenzyme A + H+
- Rhea 44632: (3,5-dihydroxyphenyl)acetyl-CoA + O2 = 2-(3,5-dihydroxyphenyl)-2-oxoacetate + CoA + H(+)
- ModelSEED rxn04473 (3,5-dihydroxyphenylacetyl-CoA:oxygen oxidoreductase (3,5-dihydroxyphenylglyoxylate-forming); R06624): O2 + 3,5-Dihydroxyphenylacetyl-CoA = CoA + H+ + 3,5-Dihydroxyphenylglyoxylate
